DGAT2 (Homo sapiens): relations recorded in Recon X
These relations were computed from reaction records, so a cited paper may support only one of the underlying steps.

DGAT2 catalyses a step that follows the step catalysed by DGKA [PMID 11481335]; DGKB [PMID 11481335]; DGKD [PMID 11481335]; DGKG [PMID 11481335]; DGKH [PMID 11481335]; DGKI [PMID 11481335]; DGKQ [PMID 11481335]; DGKZ [PMID 11481335]; LPL [PMID 1969408, 11481335]; MOGAT1 [PMID 11481335, 11672446, 12618427, 12824082, 14521909, 14970677 and 1 more]; MOGAT2 [PMID 11481335, 11672446, 12618427, 12824082, 14521909, 14970677 and 1 more]; PLCB3 [PMID 1644792, 2167438, 7607669, 7612006, 7633416, 7789993 and 17 more]; PLCB4 [PMID 1644792, 2167438, 7607669, 7612006, 7633416, 7789993 and 17 more]; PLCD1 [PMID 1644792, 2167438, 7607669, 7612006, 7633416, 7789993 and 18 more]; PLCD3 [PMID 1644792, 2167438, 7607669, 7612006, 7633416, 7789993 and 17 more]; PLCD4 [PMID 1644792, 2167438, 7607669, 7612006, 7633416, 7789993 and 21 more]; PLCE1 [PMID 1644792, 2167438, 7607669, 7612006, 7633416, 7789993 and 17 more]; PLCG1 [PMID 1644792, 2167438, 7607669, 7612006, 7633416, 7789993 and 17 more]; PLCG2 [PMID 1644792, 2167438, 7607669, 7612006, 7633416, 7789993 and 19 more]; PLCH1 [PMID 1644792, 2167438, 7607669, 7612006, 7633416, 7789993 and 17 more]; PLCH2 [PMID 1644792, 2167438, 7607669, 7612006, 7633416, 7789993 and 17 more]; PLCL1 [PMID 1644792, 2167438, 7607669, 7612006, 7633416, 7789993 and 17 more]; PLCXD2 [PMID 1644792, 2167438, 7607669, 7612006, 7633416, 7789993 and 17 more]; PLCZ1 [PMID 1644792, 2167438, 7607669, 7612006, 7633416, 7789993 and 17 more]; PLPP1 [PMID 11481335].
DGAT2 catalyses a step that follows the step catalysed by PLPP2 [PMID 11481335]; PLPP3 [PMID 11481335]; SGMS1 [PMID 11481335, 14685263, 17449912]; SLC27A4 [PMID 9, 2009, 10518211, 11481335, 12856180, 20086080].
DGAT2 catalyses a step that precedes the step catalysed by AACS [PMID 7061490, 9756920, 10843999, 11481335, 11672446, 12623130 and 4 more]; ACAT2 [PMID 11481335, 15733928]; ACLY [PMID 1371749, 2295639, 9756920, 11481335, 11672446, 14521909 and 8 more]; ACOT12 [PMID 238571, 2901103, 10843999, 11481335, 14086739]; ACOT6 [PMID 9153233, 10092594, 10578051, 10817395, 10944470, 11013297 and 5 more]; ACP2 [PMID 3741411, 6884990, 10884298, 11481335, 12239217, 12543708 and 1 more]; ACP3 [PMID 3741411, 6884990, 10884298, 11481335, 12239217, 12543708 and 1 more]; ACP5 [PMID 3741411, 6884990, 10884298, 11481335, 12239217, 12543708 and 1 more]; ACP6 [PMID 3741411, 6884990, 10884298, 11481335, 12239217, 12543708 and 1 more]; ACSBG2 [PMID 9756920, 10954726, 11481335, 11672446, 12975357, 14521909 and 4 more]; ACSL1 [PMID 1531127, 9756920, 10548543, 11481335, 11672446, 14521909 and 4 more]; ACSL3 [PMID 1531127, 9756920, 10548543, 11481335, 11672446, 11889465 and 8 more]; ACSL4 [PMID 9756920, 11481335, 11672446, 11889465, 12525535, 14521909 and 4 more]; ACSL5 [PMID 1531127, 9756920, 10548543, 11481335, 11672446, 14521909 and 3 more]; ACSS2 [PMID 9756920, 10843999, 11481335, 11672446, 12623130, 14521909 and 1 more]; ALDH1A3 [PMID 6884990, 11481335, 12810727]; ALDH3A1 [PMID 6884990, 11481335, 12810727]; ALDH3B1 [PMID 6884990, 11481335, 12810727]; ALDH3B2 [PMID 6884990, 11481335, 12810727]; ALPG [PMID 3741411, 6884990, 10884298, 11481335, 12239217, 12543708 and 1 more]; ALPI [PMID 3741411, 6884990, 10884298, 11481335, 12239217, 12543708 and 1 more]; ALPL [PMID 3741411, 6884990, 10884298, 11481335, 12239217, 12543708 and 1 more]; ALPP [PMID 3741411, 6884990, 10884298, 11481335, 12239217, 12543708 and 1 more]; BAAT [PMID 9153233, 10092594, 10578051, 10817395, 10884298, 10944470 and 7 more]; CHAT [PMID 10861222, 11481335].
DGAT2 catalyses a step that precedes the step catalysed by CPT1A [PMID 44, 3955080, 7551818, 7977144, 8214594, 8491807 and 30 more]; CPT1B [PMID 44, 3955080, 7551818, 7977144, 8214594, 8491807 and 30 more]; CPT1C [PMID 44, 3955080, 7551818, 7977144, 8214594, 8491807 and 29 more]; CPT2 [PMID 44, 1528846, 3955080, 7551818, 7977144, 8214594 and 30 more]; ENPP1 [PMID 3741411, 6884990, 10884298, 11481335, 12239217, 12543708 and 1 more]; FASN [PMID 11481335, 11756679, 15507492]; GLYCTK [PMID 4561013, 11481335, 12815048]; GPD2 [PMID 1924964, 2009071, 2884217, 7341659, 10843999, 11481335]; IDH1 [PMID 1735445, 1988962, 2355017, 6361812, 7892212, 11481335]; IDH2 [PMID 1735445, 1988962, 2355017, 6361812, 7892212, 11481335]; LEFTY1 [PMID 438652, 6173037, 10749848, 10884298, 11481335, 15026425]; LPL [PMID 1969408, 11481335, 15910848, 25164810, 25745068]; NUDT12 [PMID 3741411, 6884990, 10884298, 11481335, 12239217, 12543708 and 1 more]; PYCR1 [PMID 438652, 6173037, 10749848, 10884298, 11481335, 15026425]; PYCR2 [PMID 438652, 6173037, 10749848, 10884298, 11481335, 15026425]; PYCR3 [PMID 438652, 6173037, 10749848, 10884298, 11481335, 15026425]; SLC25A16 [PMID 9756920, 11158296, 11481335, 11672446, 14521909, 14598172 and 3 more]; SLC27A2 [PMID 9756920, 10198260, 10479480, 10749848, 11481335, 11591435 and 10 more]; SLC27A3 [PMID 11481335, 16357361, 16868315, 17495600, 17901542]; SLC27A4 [PMID 9, 2009, 10518211, 11481335, 12856180, 15653672 and 5 more]; SLC27A5 [PMID 9756920, 10479480, 10749848, 11481335, 11672446, 11980911 and 6 more]; SLC27A6 [PMID 11481335, 16357361, 16868315, 17495600, 17901542].
DGAT2 controls consumption of diglyceride [PMID 11481335].
DGAT2 controls production of coenzyme A(4-) [PMID 9756920, 11481335, 11672446, 14521909, 15671038]; triglyceride [PMID 9756920, 11481335, 11672446, 14521909, 15671038, 25164810 and 1 more].